Organism: Mus musculus
Source: TRRUST v2
Content: regulatory links found by sentence-based text mining and checked by hand

Repressed targets (5):
- Cga (glycoprotein hormones, alpha subunit): PMID 12063185
- Fshb (follicle stimulating hormone beta): PMID 17445765
- Lhb (luteinizing hormone beta): PMID 12063185
- Pou1f1 (POU domain, class 1, transcription factor 1): PMID 17445765
- Prop1 (paired like homeodomain factor 1): PMID 17445765

Targets, direction not stated (1):
- Dnmt1 (DNA methyltransferase 1): PMID 17931718

Transcription factor: Hesx1 (homeobox gene expressed in ES cells)
